# Cytochrome b5 type B (gene CYB5B, UniProt O43169, HMDBP08642, locus 16q22.1); also called Cytochrome b5 outer mitochondrial membrane isoform

Organism: Homo sapiens
Location: Mitochondrion outer membrane
General function: Involved in heme binding
Specific function: Cytochrome b5 is a membrane bound hemoprotein which function as an electron carrier for several membrane bound oxygenases
Domains: Cyt-b5 (PF00173)

## Associated metabolites
Heme; NADH

## Gene Ontology
Function: cation binding; heme binding; iron ion binding; ion binding; transition metal ion binding; metal ion binding; binding

## References
PMID 14702039, PMID 15489334, PMID 19608861, PMID 18669648, PMID 15616553